Ortholog: HptB-dependent secretion and biofilm anti anti-sigma factor
KEGG ortholog K20978
Symbol: hsbA

Pathways:
  Two-component system (map02020)
  Biofilm formation - Pseudomonas aeruginosa (map02025)

Genes in model organisms:
  Pseudomonas aeruginosa PAO1: PA3347

Cross-references:
  COG: COG1366

References:
  Hsu JL et al. Characterization of the histidine-containing phosphotransfer protein B-mediated multistep phosphorelay system in Pseudomonas aeruginosa PAO1. J Biol Chem 283:9933-44 (2008) PMID:18256026
